# HDAC2
Type: protein
Organism: Homo sapiens
Identifier: Q92769
Protein name: Histone deacetylase 2

Curated causal relations that act on it:
- CCND1 (G1/S-specific cyclin-D1) up-regulates HDAC2 by binding.
  Evidence (PMID 15713663; Homo sapiens): Cyclin d1 bound hdac in vivo and preferentially physically associated with hdac1, hdac2, hdac3, and hdac5.
- ABL1 (Tyrosine-protein kinase ABL1) stabilizes HDAC2 by phosphorylation at Tyr222 (IGAGKGKyYAVNFPM).
  Evidence (PMID 25219501; Rattus norvegicus): C-Abl stabilizes HDAC2 levels by tyrosine phosphorylation repressing neuronal gene expression in Alzheimer's disease.
- CSNK2A1 (Casein kinase II subunit alpha) up-regulates HDAC2 by phosphorylation at Ser394 (EDAVHEDsGDEDGED).
  Evidence (PMID 12082111; Homo sapiens): Protein kinase ck2-mediated phosphorylation of hdac2 regulates co-repressor formation, deacetylase activity and acetylation of hdac2 by cigarette smoke and aldehydesstudies using unfractionated cell extracts with ck2 inhibitors suggest that protein kinase ck2 is the major source of hdac2 kinase. Finally, and perhaps most interesting, hdac2 phosphorylation promotes enzymatic activity, selectively regulates complex formation, but has no effect on transcriptional repression. Together, our data indicate that like many hdacs, hdac2 is regulated by post-translational modification, particularly phosphorylation.
  Evidence (PMID 20388487; Homo sapiens): Protein kinase ck2-mediated phosphorylation of hdac2 regulates co-repressor formation, deacetylase activity and acetylation of hdac2 by cigarette smoke and aldehydesstudies using unfractionated cell extracts with ck2 inhibitors suggest that protein kinase ck2 is the major source of hdac2 kinase. Finally, and perhaps most interesting, hdac2 phosphorylation promotes enzymatic activity, selectively regulates complex formation, but has no effect on transcriptional repression. Together, our data indicate that like many hdacs, hdac2 is regulated by post-translational modification, particularly phosphorylation.
- CSNK2A1 (Casein kinase II subunit alpha) up-regulates the activity of HDAC2 by phosphorylation at Ser424 (CDEEFSDsEDEGEGG), Ser422 (IACDEEFsDSEDEGE).
  Evidence (PMID 12082111; Homo sapiens, HeLa cell): HDAC2 is phosphorylated uniquely by protein kinase CK2 in vitro. Studies using unfractionated cell extracts with CK2 inhibitors suggest that protein kinase CK2 is the major source of HDAC2 kinase. Finally, and perhaps most interesting, HDAC2 phosphorylation promotes enzymatic activity, selectively regulates complex formation, but has no effect on transcriptional repression.   Since our data suggest that protein kinase CK2 is the major kinase responsible for HDAC2 phosphorylation, and because Ser422 and Ser424, but not Ser411, lie within CK2 recognition sequences, we believe that Ser394, Ser422, and Ser424 constitute the three phosphorylated residues in HDAC2.
- CSNK2A2 (Casein kinase II subunit alpha') up-regulates the activity of HDAC2 by phosphorylation at Ser394 (EDAVHEDsGDEDGED), Ser422 (IACDEEFsDSEDEGE), Ser424 (CDEEFSDsEDEGEGG).
  Evidence (PMID 12082111; Homo sapiens, HeLa cell): HDAC2 is phosphorylated uniquely by protein kinase CK2 in vitro. Studies using unfractionated cell extracts with CK2 inhibitors suggest that protein kinase CK2 is the major source of HDAC2 kinase. Finally, and perhaps most interesting, HDAC2 phosphorylation promotes enzymatic activity, selectively regulates complex formation, but has no effect on transcriptional repression.   Since our data suggest that protein kinase CK2 is the major kinase responsible for HDAC2 phosphorylation, and because Ser422 and Ser424, but not Ser411, lie within CK2 recognition sequences, we believe that Ser394, Ser422, and Ser424 constitute the three phosphorylated residues in HDAC2.
- PBK (Lymphokine-activated killer T-cell-originated protein kinase) up-regulates the activity of HDAC2 by phosphorylation.
  Evidence (PMID 29896413; Homo sapiens): The results of in vitro studies further confirmed the effect of TOPK on HDAC activity by showing that TOPK overexpression significantly up-regulated p-HDAC1 and p-HDAC2, resulting in an increase in the acetylation of histones H3 and H4 in BV2 cells. These results indicated that TOPK overexpression resulted in the phosphorylation of HDAC1 and HDAC2, which might inactivate them and promote the acetylation of Histone 3 and Histone 4.
- (S)-N-Hydroxy-4-(3-methyl-2-phenylbutanamido)benzamide (chemical) down-regulates the activity of HDAC2 by chemical inhibition.
  Evidence (PMID 31908417; Homo sapiens): The present study aimed to detect HDAC1 expression in and around ESCC tissues and comprehensively assess the anti-ESCC effects of AR-42, a phenylbutyrate-derived pan-HDAC inhibitor with low nanomolar IC50s against HDACs including HDAC1. AR-42 developed by Chen et al is an orally bioavailable hydroxamate-tethered phenylbutyrate derivative with strong inhibitory activity against class I (HDAC 1, 2, 3 and 8) and class IIb (HDAC 6 and 10) HDACs.
- 3-[(dimethylamino)methyl]-N-[2-[4-[(hydroxyamino)-oxomethyl]phenoxy]ethyl]-2-benzofurancarboxamide (chemical) down-regulates HDAC2 by chemical inhibition.
  Evidence (Other; Homo sapiens; Selleck)
- 6-(1,3-dioxo-2-benzo[de]isoquinolinyl)-N-hydroxyhexanamide (chemical) down-regulates the activity of HDAC2 by chemical inhibition.
  Evidence (PMID 20139990; in vitro): Collaboratively, we synthesized and assembled a panel of structurally-diverse small-molecule HDACi 1, 2, 7-20 that comprise most of the relevant literature-reported tool compounds and pharmaceutically developed clinical candidates (Supplementary Fig 3). We next conducted a high-throughput, precise profiling of HDACi potency against all Class I and II enzymes, in a miniaturized dose-ranging format (Supplementary Table 1).
- CUDC-101 (chemical) down-regulates the activity of HDAC2 by chemical inhibition.
  Evidence (PMID 20143778; in vitro): By incorporating histone deacetylase (HDAC) inhibitory functionality into the pharmacophore of the epidermal growth factor receptor (EGFR) and human epidermal growth factor receptor 2 (HER2) inhibitors, we synthesized a novel series of compounds with potent, multiacting HDAC, EGFR, and HER2 inhibition and identified 7-(4-(3-ethynylphenylamino)-7-methoxyquinazolin-6-yloxy)-N-hydroxyheptanamide 8 (CUDC-101) as a drug candidate, which is now in clinical development. 8 displays potent in vitro inhibitory activity against HDAC, EGFR, and HER2 with an IC(50) of 4.4, 2.4, and 15.7 nM, respectively.
- JWOGUUIOCYMBPV-GMFLJSBRSA-N (chemical) down-regulates the activity of HDAC2 by chemical inhibition.
  Evidence (PMID 17868033; Homo sapiens, HeLa cell): Apicidin inhibited rhHDACs 2 and 3 in the nanomolar range.
  Evidence (PMID 17868033; in vitro): Our findings suggest that hydroxamic acid-derived compounds such as TSA, NVP-LAQ824, panobinostat, ITF2357, vorinostat and belinostat act as potent pan-HDAC isoform inhibitors. A notable observation was the similarity between belinostat and vorinostat in the biochemical isoform assays; both compounds exhibit similar EC50 values in all but the HDAC8 assay.
  Evidence (PMID 20139990; in vitro): Collaboratively, we synthesized and assembled a panel of structurally-diverse small-molecule HDACi 1, 2, 7-20 that comprise most of the relevant literature-reported tool compounds and pharmaceutically developed clinical candidates (Supplementary Fig 3). We next conducted a high-throughput, precise profiling of HDACi potency against all Class I and II enzymes, in a miniaturized dose-ranging format (Supplementary Table 1).
- N-(2-aminophenyl)-4-[[[4-(3-pyridinyl)-2-pyrimidinyl]amino]methyl]benzamide (chemical) down-regulates HDAC2 by chemical inhibition.
  Evidence (Other; Homo sapiens; Selleck)
- N-(2-aminophenyl)-4-[[[4-(3-pyridinyl)-2-pyrimidinyl]amino]methyl]benzamide (chemical) down-regulates the activity of HDAC2 by chemical inhibition.
  Evidence (PMID 20139990; in vitro): Collaboratively, we synthesized and assembled a panel of structurally-diverse small-molecule HDACi 1, 2, 7-20 that comprise most of the relevant literature-reported tool compounds and pharmaceutically developed clinical candidates (Supplementary Fig 3). We next conducted a high-throughput, precise profiling of HDACi potency against all Class I and II enzymes, in a miniaturized dose-ranging format (Supplementary Table 1).
  Evidence (PMID 17868033; in vitro): Our findings suggest that hydroxamic acid-derived compounds such as TSA, NVP-LAQ824, panobinostat, ITF2357, vorinostat and belinostat act as potent pan-HDAC isoform inhibitors. A notable observation was the similarity between belinostat and vorinostat in the biochemical isoform assays; both compounds exhibit similar EC50 values in all but the HDAC8 assay.
- N-[4-[(hydroxyamino)-oxomethyl]phenyl]carbamic acid [6-(diethylaminomethyl)-2-naphthalenyl]methyl ester (chemical) down-regulates the activity of HDAC2 by chemical inhibition.
  Evidence (PMID 17868033; in vitro): Our findings suggest that hydroxamic acid-derived compounds such as TSA, NVP-LAQ824, panobinostat, ITF2357, vorinostat and belinostat act as potent pan-HDAC isoform inhibitors. A notable observation was the similarity between belinostat and vorinostat in the biochemical isoform assays; both compounds exhibit similar EC50 values in all but the HDAC8 assay.
  Evidence (PMID 20139990; in vitro): Collaboratively, we synthesized and assembled a panel of structurally-diverse small-molecule HDACi 1, 2, 7-20 that comprise most of the relevant literature-reported tool compounds and pharmaceutically developed clinical candidates (Supplementary Fig 3). We next conducted a high-throughput, precise profiling of HDACi potency against all Class I and II enzymes, in a miniaturized dose-ranging format (Supplementary Table 1).
- N-hydroxy-3-[4-[[2-hydroxyethyl-[2-(1H-indol-3-yl)ethyl]amino]methyl]phenyl]-2-propenamide (chemical) down-regulates the activity of HDAC2 by chemical inhibition.
  Evidence (PMID 20139990; in vitro): Collaboratively, we synthesized and assembled a panel of structurally-diverse small-molecule HDACi 1, 2, 7-20 that comprise most of the relevant literature-reported tool compounds and pharmaceutically developed clinical candidates (Supplementary Fig 3). We next conducted a high-throughput, precise profiling of HDACi potency against all Class I and II enzymes, in a miniaturized dose-ranging format (Supplementary Table 1).
  Evidence (PMID 17868033; in vitro): Our findings suggest that hydroxamic acid-derived compounds such as TSA, NVP-LAQ824, panobinostat, ITF2357, vorinostat and belinostat act as potent pan-HDAC isoform inhibitors. A notable observation was the similarity between belinostat and vorinostat in the biochemical isoform assays; both compounds exhibit similar EC50 values in all but the HDAC8 assay.
- belinostat (chemical) down-regulates the activity of HDAC2 by chemical inhibition.
  Evidence (PMID 20139990; in vitro): Collaboratively, we synthesized and assembled a panel of structurally-diverse small-molecule HDACi 1, 2, 7-20 that comprise most of the relevant literature-reported tool compounds and pharmaceutically developed clinical candidates (Supplementary Fig 3). We next conducted a high-throughput, precise profiling of HDACi potency against all Class I and II enzymes, in a miniaturized dose-ranging format (Supplementary Table 1).
  Evidence (PMID 17868033; in vitro): Our findings suggest that hydroxamic acid-derived compounds such as TSA, NVP-LAQ824, panobinostat, ITF2357, vorinostat and belinostat act as potent pan-HDAC isoform inhibitors. A notable observation was the similarity between belinostat and vorinostat in the biochemical isoform assays; both compounds exhibit similar EC50 values in all but the HDAC8 assay.
- entinostat (chemical) down-regulates the activity of HDAC2 by chemical inhibition.
  Evidence (PMID 20139990; in vitro): Collaboratively, we synthesized and assembled a panel of structurally-diverse small-molecule HDACi 1, 2, 7-20 that comprise most of the relevant literature-reported tool compounds and pharmaceutically developed clinical candidates (Supplementary Fig 3). We next conducted a high-throughput, precise profiling of HDACi potency against all Class I and II enzymes, in a miniaturized dose-ranging format (Supplementary Table 1).
  Evidence (PMID 17868033; in vitro): Our findings suggest that hydroxamic acid-derived compounds such as TSA, NVP-LAQ824, panobinostat, ITF2357, vorinostat and belinostat act as potent pan-HDAC isoform inhibitors. A notable observation was the similarity between belinostat and vorinostat in the biochemical isoform assays; both compounds exhibit similar EC50 values in all but the HDAC8 assay.
- panobinostat (chemical) down-regulates the activity of HDAC2 by chemical inhibition.
  Evidence (PMID 17868033; in vitro): Our findings suggest that hydroxamic acid-derived compounds such as TSA, NVP-LAQ824, panobinostat, ITF2357, vorinostat and belinostat act as potent pan-HDAC isoform inhibitors. A notable observation was the similarity between belinostat and vorinostat in the biochemical isoform assays; both compounds exhibit similar EC50 values in all but the HDAC8 assay.
- romidepsin (chemical) down-regulates the activity of HDAC2 by chemical inhibition.
  Evidence (PMID 20139990; in vitro): Collaboratively, we synthesized and assembled a panel of structurally-diverse small-molecule HDACi 1, 2, 7-20 that comprise most of the relevant literature-reported tool compounds and pharmaceutically developed clinical candidates (Supplementary Fig 3). We next conducted a high-throughput, precise profiling of HDACi potency against all Class I and II enzymes, in a miniaturized dose-ranging format (Supplementary Table 1).
- tacedinaline (chemical) down-regulates the activity of HDAC2 by chemical inhibition.
  Evidence (PMID 20139990; in vitro): Collaboratively, we synthesized and assembled a panel of structurally-diverse small-molecule HDACi 1, 2, 7-20 that comprise most of the relevant literature-reported tool compounds and pharmaceutically developed clinical candidates (Supplementary Fig 3). We next conducted a high-throughput, precise profiling of HDACi potency against all Class I and II enzymes, in a miniaturized dose-ranging format (Supplementary Table 1).
- trichostatin A (chemical) down-regulates the activity of HDAC2 by chemical inhibition.
  Evidence (PMID 20139990; in vitro): Collaboratively, we synthesized and assembled a panel of structurally-diverse small-molecule HDACi 1, 2, 7-20 that comprise most of the relevant literature-reported tool compounds and pharmaceutically developed clinical candidates (Supplementary Fig 3). We next conducted a high-throughput, precise profiling of HDACi potency against all Class I and II enzymes, in a miniaturized dose-ranging format (Supplementary Table 1).
  Evidence (PMID 17868033; in vitro): Our findings suggest that hydroxamic acid-derived compounds such as TSA, NVP-LAQ824, panobinostat, ITF2357, vorinostat and belinostat act as potent pan-HDAC isoform inhibitors. A notable observation was the similarity between belinostat and vorinostat in the biochemical isoform assays; both compounds exhibit similar EC50 values in all but the HDAC8 assay.
- valproic acid (chemical) down-regulates the activity of HDAC2 by chemical inhibition.
  Evidence (PMID 11742974; Homo sapiens, HEK-293 cell): Here we show that VPA inhibits corepressor-associated HDACs at therapeutically employed concentrations and acts as a potent inducer of differentiation in several types of transformed cells.
- vorinostat (chemical) down-regulates the activity of HDAC2 by chemical inhibition.
  Evidence (PMID 17868033; in vitro): Our findings suggest that hydroxamic acid-derived compounds such as TSA, NVP-LAQ824, panobinostat, ITF2357, vorinostat and belinostat act as potent pan-HDAC isoform inhibitors. A notable observation was the similarity between belinostat and vorinostat in the biochemical isoform assays; both compounds exhibit similar EC50 values in all but the HDAC8 assay.
  Evidence (PMID 20139990; in vitro): Collaboratively, we synthesized and assembled a panel of structurally-diverse small-molecule HDACi 1, 2, 7-20 that comprise most of the relevant literature-reported tool compounds and pharmaceutically developed clinical candidates (Supplementary Fig 3). We next conducted a high-throughput, precise profiling of HDACi potency against all Class I and II enzymes, in a miniaturized dose-ranging format (Supplementary Table 1).
- PPP2CA (Serine/threonine-protein phosphatase 2A catalytic subunit alpha isoform) down-regulates the activity of HDAC2 by dephosphorylation at Ser394 (EDAVHEDsGDEDGED).
  Evidence (PMID 30050113; Homo sapiens): In contrast, in the present work, PPP2CA reduced HDAC2 S394 phosphorylation. We postulated that PPP2CA would negatively regulate phospho dependent HDAC2 activity.
- NOS1 (Nitric oxide synthase 1) down-regulates the activity of HDAC2 by s-nitrosylation.
  Evidence (PMID 19047631; Mus musculus, skeletal muscle): we found that restoration of NO signaling in vivo, by adenoviral-mediated expression of a constitutively active endothelial NOS mutant in MDX muscles, and in vitro, by exposing MDX-derived satellite cells to NO donors, resulted in HDAC2 blockade by cysteine S-nitrosylation